Pathway figure: The left-right asymmetry pathway
Paper: Cilia, calcium and the basis of left-right asymmetry. Dominic P Norris. BMC Biol. 2012;10:102-102. PMC3527145, F1
Text mining of the figure suggests these Homo sapiens genes: NODAL, PITX2, LEFTY2

Caption: The left-right asymmetry pathway. (a) An 8.25-day mouse embryo showing asymmetric Nodal expression (in blue) at the node as well as in the left, but not the right, lateral plate, and asymmetric Cerl2 expression in purple. (b) A higher magnification of the node. The central pit of the node contains motile cilia (not shown) that drive a leftwards nodal flow (indicated by arrows). Surrounding the node are the node crown cells; these express Nodal (represented by blue dots) in an asymmetric fashion, with expression stronger on the left than on the right. An asymmetric calcium signal (represented by red stars) is also stronger on the left than the right. Downstream of nodal flow and asymmetric gene expression at the node, a 'leftness' signal is communicated several cell diameters to the left lateral plate mesoderm (LPM). Here it activates the Nodal signaling cascade, ultimately resulting in left-side-specific Pitx2 expression and asymmetric morphogenesis. The primary axes are shown: anterior-posterior (A-P); dorsal-ventral (D-V); left-right (L-R).
